Organism: Escherichia coli K-12

Function
Involved in lactate transmembrane transporter activity. Transports glycolate across the membrane. Can also transport L-lactate and D-lactate. Seems to be driven by a proton motive force.

Enzyme or complex: glycolate permease (Glycolate permease glcA, glcA, UniProt Q46839)